Follicle-stimulating hormone complex
Organism: Homo sapiens
Complex Portal accession: CPX-665
Also called: FSH-A-FSH-B complex; CGA-FSH-B complex; Follitropin; FSH complex
Assembly: Heterodimer

Glycoprotein hormone synthesized and secreted by gonadotropes in the anterior pituitary gland. FSH enables ovarian folliculogenesis to the antral follicle stage and is essential for Sertoli cell proliferation and maintenance of sperm quality in the testis. It acts synergistically with the Luteinizing-stimulating hormone complex (CPX-6097). A member of the family of pituitary glycoprotein hormones that play key roles in human fertility.

Gene Ontology: follicle-stimulating hormone complex (GO:0016914); follicle-stimulating hormone activity (GO:0016913); follicle-stimulating hormone signaling pathway (GO:0042699); follicle-stimulating hormone receptor binding (GO:0031762)

Components:
CGA (Glycoprotein hormones alpha chain, UniProt P01215), 1 copy
FSHB (Follitropin subunit beta, UniProt P01225), 1 copy

Reactome: R-HSA-378947
PDB structures: 1FL7
Evidence: physical interaction evidence used in manual assertion (ECO:0000353); intact:EBI-1030667
References: PMID 11222739, PMID 15662415